ADD2: pathway-derived functional interactions
Reactome functional interaction network. Organism: Homo sapiens.

- ADD2 is functionally linked, without direction, to [same complex, shared input] DMTN.
- ADD2 is functionally linked, without direction, to [same complex] ADD1.